HSP70 (HSPA)
Signalling relations curated in SPIKE. Organism: Homo sapiens.
The HSP70 family constitutes the most conserved
and best-studied class of HSPs. It encompasses proteins
ranging from 66 to 78 kD that are encoded by a multi-gene family consisting of at least 11 genes in
humans.

- Family with members: HSPA14, HSPA1A, HSPA1B, HSPA1L, HSPA2, HSPA4
- Upstream: PRKN inhibits (-) HSP70 by ubiquitination, acting on HSPA1B [Morris 2010, PMID 20418918]
- Upstream: EP400 activates (+) HSP70 by transcription regulation, acting on HSPA1B [Mattera 2010, PMID 20548951]
- Upstream: HSF1 activates (+) HSP70 by transcription regulation, acting on HSPA1B [Morimoto 1998, PMID 9869631]
- Downstream: HSP70 inhibits (-) IKK by physical interaction, acting on IKBKG. Causing the dissocciation of the IKK complex [Salminen 2008, PMID 18282612]
- Downstream: HSP70 inhibits (-) Cathepsin B-related by physical interaction, acting on CTSZ [Lanneau 2008, PMID 18266962]
- Downstream: HSP70 inhibits (-) AIFM1 by physical interaction [Lanneau 2008, PMID 18266962]
- Downstream: HSP70 inhibits (-) MAP3K5 by physical interaction [Lanneau 2008, PMID 18266962]
- Downstream: HSP70 inhibits (-) HSF1 by physical interaction [Morimoto 1998, PMID 9869631]
- Downstream: HSP70 inhibits (-) MAPK8 by physical interaction [Lanneau 2008, PMID 18266962]
- Downstream: HSP70 inhibits (-) APAF1 by physical interaction [Lanneau 2008, PMID 18266962]
- Downstream: HSP70 activates (+) ERK by physical interaction, acting on MAPK6 [Lanneau 2008, PMID 18266962]
- Downstream: HSP70 activates (+) DCLRE1B by physical interaction [Anders 2009, PMID 19411856]
- Interacts with: TRAF2 [PMID 19243468]; DCLRE1B (IP) [PMID 19411856]